The involvement of metals and cholesterol in post-translational modification of APP
Metals and cholesterol: two sides of the same coin in Alzheimer’s disease pathology. Bruce X. Wong, et al. Front Aging Neurosci. 2014;6:91. PMC4030154, F1

The involvement of metals and cholesterol in post-translational modification of APP. (A) Schematic of reported metal and cholesterol binding domains in APP770 and Aβ in relation to other recognized motifs. APP770 is the longest isoform of APP with the APP751 isoform lacking the OX-2 domain and the neuron prevalent isoform APP695 lacking both OX-2 and Kunitz-type protease inhibitor (KPI). Within the extracellular presented ectodomain of APP, the E1 region at the N-terminal contains a copper binding domain (CuBD) and zinc binding domain (ZnBD) that is C-terminally orientated compared to the growth factor domain (GFD) which incorporates a heparin binding domain (HEPBD). The E1 domain is followed by the acidic region (AR), KPI and OX-2 before the E2 domain of APP, containing a HEPBD and CuBD/ZnBD that is yet to be exactly mapped (). The E2 domain is followed by the Aβ peptide that is partially embedded into the transmembrane region. Aβ also has a recognized CuBD/ZnBD as well as a Cholesterol binding region (CholBD) that incorporates the GXXXG motifs. (B) Proteolytic processing of APP predominantly follows two pathways that are initiated by separate secretases. The non-amyloidogenic pathway (blue arrows) initiates with the cleavage of full-length APP by α-secretase within the Aβ sequence. Following further cleavage by the γ-secretase complex, this pathway results in the generation of soluble N-terminal APP fragment (sAPPα) and C-terminal fragments (p3 and AICD). The alternative amyloidogenic pathway (red arrows) involves sequential cleavage of APP by β-secretase followed by the γ-secretase complex, which results in the liberation of a soluble N-terminal sAPPβ fragment, Aβ peptide, and AICD. Copper and zinc affect the processing of APP and Aβ generation on neuronal membranes through their direct influence on the enzymatic activity of β-, α-, and γ-secretases. The influence of cholesterol is through its requirement in lipid raft domains, the location for amyloidogenic processing of APP.
